A KEGG ortholog group

[Pathways]
  Lysosome (map04142)

[Diseases]
  Neuronal ceroid lipofuscinosis (H00149)
  Kufs disease (H02276)

The ortholog described above: ceroid-lipofuscinosis neuronal protein 6
KEGG ortholog K12359
Symbol: CLN6

[Genes in model organisms]
  Homo sapiens (human): CLN6
  Mus musculus (house mouse): Cln6
  Rattus norvegicus (rat): Cln6
  Danio rerio (zebrafish): cln6a, cln6b
